One subsystem of iJN1463, a genome-scale metabolic model of Pseudomonas putida KT2440: 27 reactions and 24 genes.

reaction | equation | compartment | EC | gene rule | PMID
Quinate dehydrogenase  NADP | NADP+ + Quinate <-> 3-Dehydroquinate + H+ + NADPH | cytosol | - | PP_2406 or PP_3002 | -
3-dehydroquinate dehydratase, irreversible | 3-Dehydroquinate <-> 3-Dehydroshikimate + H2O | cytosol | 4.2.1.10 | aroQ-I or aroQ-III or aroQ-II | -
Shikimate dehydrogenase | 3-Dehydroshikimate + H+ + NADPH <-> NADP+ + Shikimate | cytosol | 1.1.1.25, 1.1.1.282 | PP_3002 or aroE or PP_2406 or PP_3768 | -
Shikimate kinase | ATP + Shikimate -> ADP + H+ + Shikimate 5-phosphate | cytosol | 2.7.1.71 | aroK | -
3-phosphoshikimate 1-carboxyvinyltransferase | Phosphoenolpyruvate + Shikimate 5-phosphate <-> 5-O-(1-Carboxyvinyl)-3-phosphoshikimate + Phosphate | cytosol | 2.5.1.19 | PP_1770 | -
Chorismate synthase | 5-O-(1-Carboxyvinyl)-3-phosphoshikimate -> Chorismate + Phosphate | cytosol | 4.2.3.5 | aroC | -
Anthranilate synthase | Chorismate + L-Glutamine -> Anthranilate + L-Glutamate + H+ + Pyruvate | cytosol | 4.1.3.27 | trpE and pabA | -
Anthranilate phosphoribosyltransferase | Anthranilate + 5-Phospho-alpha-D-ribose 1-diphosphate -> Diphosphate + N-(5-Phospho-D-ribosyl)anthranilate | cytosol | 2.4.2.18 | trpD | -
Phosphoribosylanthranilate isomerase (irreversible) | N-(5-Phospho-D-ribosyl)anthranilate -> 1-(2-Carboxyphenylamino)-1-deoxy-D-ribulose 5-phosphate | cytosol | 5.3.1.24 | trpF | -
Indole-3-glycerol-phosphate synthase | 1-(2-Carboxyphenylamino)-1-deoxy-D-ribulose 5-phosphate + H+ -> C'-(3-Indolyl)-glycerol 3-phosphate + CO2 + H2O | cytosol | 4.1.1.48 | trpC | -
Tryptophan synthase (indoleglycerol phosphate) | C'-(3-Indolyl)-glycerol 3-phosphate + L-Serine -> Glyceraldehyde 3-phosphate + H2O + L-Tryptophan | cytosol | 4.2.1.20 | trpA and trpB | -
Tryptophan synthase (indoleglycerol phosphate) | C'-(3-Indolyl)-glycerol 3-phosphate -> Glyceraldehyde 3-phosphate + Indole | cytosol | 4.1.2.8, 4.2.1.20 | trpA and trpB | -
Tryptophan synthase (indole) | Indole + L-Serine -> H2O + L-Tryptophan | cytosol | 4.2.1.122, 4.2.1.20 | trpA and trpB | -
Tryptophan synthase (indoleglycerol phosphate) | C'-(3-Indolyl)-glycerol 3-phosphate + L-Serine -> Glyceraldehyde 3-phosphate + H2O + L-Tryptophan | cytosol | 4.2.1.20 | trpA and trpB | -
Phosphoribosylanthranilate isomerase (irreversible) | N-(5-Phospho-D-ribosyl)anthranilate -> 1-(2-Carboxyphenylamino)-1-deoxy-D-ribulose 5-phosphate | cytosol | 5.3.1.24 | trpF | -
Phenylalanine transaminase | 2-Oxoglutarate + L-Phenylalanine <-> L-Glutamate + Phenylpyruvate | cytosol | 2.6.1.57, 2.6.1.5, 2.6.1.9, 2.6.1.1 | tyrB or amaC | -
Prephenate transaminase | L-Glutamate + H+ + Prephenate <-> L-Arogenate + 2-Oxoglutarate | cytosol | - | amaC or tyrB | -
L-Arogenate hydro-lyase | L-Arogenate -> CO2 + H2O + L-Phenylalanine | cytosol | 4.2.1.91, 4.2.1.51 | pheA | -
Phenylalanine racemase | L-Phenylalanine <-> D-phenylalanine | cytosol | - | - | -
Anthranilate synthase 2 | Chorismate + Ammonium -> Anthranilate + H2O + H+ + Pyruvate | cytosol | 4.1.3.27 | trpE and pabA | -
Chorismate mutase | Chorismate -> Prephenate | cytosol | 5.4.99.5 | pheA | -
Prephenate dehydrogenase | NAD+ + Prephenate -> 3-(4-Hydroxyphenyl)pyruvate + CO2 + NADH | cytosol | 1.3.1.12 | PP_1770 | -
Prephenate dehydratase | H+ + Prephenate -> CO2 + H2O + Phenylpyruvate | cytosol | 4.2.1.91, 4.2.1.51 | pheA | -
3-phosphoshikimate 1-carboxyvinyltransferase | Phosphoenolpyruvate + Shikimate 5-phosphate -> 5-O-(1-Carboxyvinyl)-3-phosphoshikimate + Phosphate | cytosol | 2.5.1.19 | PP_1770 | -
3-dehydroquinate dehydratase, irreversible | 3-Dehydroquinate -> 3-Dehydroshikimate + H2O | cytosol | 4.2.1.10 | aroQ-I or aroQ-II or aroQ-III | -
3-deoxy-D-arabino-heptulosonate 7-phosphate synthetase | D-Erythrose 4-phosphate + H2O + Phosphoenolpyruvate -> 2-Dehydro-3-deoxy-D-arabino-heptonate 7-phosphate + Phosphate | cytosol | 2.5.1.54 | aroF-II or aroF-I or aroH | -
3-dehydroquinate synthase | 2-Dehydro-3-deoxy-D-arabino-heptonate 7-phosphate -> 3-Dehydroquinate + Phosphate | cytosol | 4.2.3.4 | aroB | -

Genes: trpD, trpE, pabA, pheA, aroQ-I, aroQ-III, aroQ-II, aroB, trpC, tyrB, amaC, PP_1770, trpF, PP_2406, PP_3002, aroE, PP_3768, aroK, trpA, trpB, aroC, aroF-II, aroF-I, aroH

Subsystem: Phenylalanine Tyrosine Tryptophan Biosynthesis